Receptor: NEO1
Organism: Homo sapiens
Protein name: Neogenin

Ligands in cell-cell communication lists:
- RGMA (Repulsive guidance molecule A): listed by Baccin 2019 (via LIANA), CellTalkDB, Cellinker (via LIANA), ConnectomeDB2025, EMBRACE (via LIANA), HPMR (via LIANA), LIANA consensus, LRdb, NicheNet v1, NicheNet v2, OmniPath ligrecextra, Ramilowski 2015, Raredon 2019, connectomeDB2020, iTALK; secreted ligand; inferred from the human pair; literature supported; inhibition; BMP; PMID 26198319, 32196115, 15258590, 18485097
- NTN1 (Netrin-1): listed by Baccin 2019 (via LIANA), CellTalkDB, Cellinker (via LIANA), ConnectomeDB2025, EMBRACE (via LIANA), LIANA consensus, LRdb, NicheNet v1, NicheNet v2, OmniPath ligrecextra, Ramilowski 2015, connectomeDB2020, iTALK; secreted ligand; inferred from the human pair; literature supported; predicted; stimulation; PMID 8861902, 12636918, 28245592
- NTN3 (Netrin-3): listed by CellTalkDB, Cellinker (via LIANA), ConnectomeDB2025, HPMR (via LIANA), LIANA consensus, LRdb, NicheNet v1, NicheNet v2, OmniPath ligrecextra, Ramilowski 2015, connectomeDB2020, iTALK; secreted ligand; inferred from the human pair; literature supported; stimulation; PMID 15520228, 10366627, 28245592
- RGMB (Repulsive guidance molecule B): listed by Baccin 2019 (via LIANA), CellTalkDB, Cellinker (via LIANA), ConnectomeDB2025, EMBRACE (via LIANA), LIANA consensus, LRdb, OmniPath ligrecextra, Ramilowski 2015, connectomeDB2020, iTALK; secreted ligand; literature supported; PMID 19944164, 15258590, 25938661
- NTN4 (Netrin-4): listed by ConnectomeDB2025, NicheNet v1; predicted; PMID 18719102
- TBC1D24 (TBC1 domain family member 24): listed by EMBRACE (via LIANA), OmniPath ligrecextra
- BMP2 (Bone morphogenetic protein 2): listed by NicheNet v1; predicted
- CBLN4 (Cerebellin-4): listed by ConnectomeDB2025; inferred from the human pair; PMID 35544694
- CDH15 (Cadherin-15): listed by NicheNet v1; predicted
- CDH2 (Cadherin-2): listed by NicheNet v1; predicted
- HJV (Hemojuvelin): listed by NicheNet v2
- ICAM5 (Intercellular adhesion molecule 5): listed by ICELLNET v2; Cell adhesion; PMID 32822567
- IGFBP7 (Insulin-like growth factor-binding protein 7): listed by ICELLNET v2; Growth factor; PMID 32822567
- IGFBPL1 (Insulin-like growth factor-binding protein-like 1): listed by ICELLNET v2; Growth factor; PMID 32822567
- LTF (Lactotransferrin): listed by ICELLNET v2; PMID 32822567
- ROBO2 (Roundabout homolog 2): listed by NicheNet v1; predicted
- TNF (Tumor necrosis factor): listed by NicheNet v1; predicted